MNXR185458: reaction in the MetaNetX namespace

Reaction: 16 H(+) + 2,3-bis-O-geranylgeranyl-sn-glycero-1-phospho-3'-sn-glycerol + 16 Reduced-ferredoxins = 16 Oxidized-ferredoxins + archaetidylglycerol
Mass and charge balanced.
Compounds:
- H(+) (MNXM1; mnx:PROTON), H, charge 1, SMILES [H+]
- 2,3-bis-O-geranylgeranyl-sn-glycero-1-phospho-3'-sn-glycerol (MNXM42523; metacycM:CPD-11920), C46H78O8P, charge -1, SMILES CC(C)=CCC/C(C)=C/CC/C(C)=C/CC/C(C)=C/COC[C@@H](COP(=O)([O-])OC[C@H](O)CO)OC/C=C(\C)CC/C=C(\C)CC/C=C(\C)CCC=C(C)C
- Reduced-ferredoxins (MNXM681091; seedM:cpd28082), Fe2S2*8, charge 5, SMILES [*][*][Fe+2]1([*][*])S[Fe+3]([*][*])([*][*])S1
- Oxidized-ferredoxins (MNXM588581; seedM:cpd27757), Fe2S2*8, charge 6, SMILES [*][*][Fe+3]1([*][*])S[Fe+3]([*][*])([*][*])S1
- archaetidylglycerol (MNXM91373; chebi:193565), C46H94O8P, charge -1, SMILES CC(C)CCC[C@@H](C)CCC[C@@H](C)CCC[C@@H](C)CCOC[C@@H](COP(=O)([O-])OC[C@H](O)CO)OCC[C@H](C)CCC[C@H](C)CCC[C@H](C)CCCC(C)C

The same reaction in each source database:
- ModelSEED rxn43964: 16 Oxidized-ferredoxins + 2,3-di-O-phytanyl-sn-glycerol-1-phospho-3'-sn-glycerol = 16 H+ + archaetidylglycerol + 16 Reduced-ferredoxins
